Organism: Schizosaccharomyces pombe
Source: Gene Ontology annotations (PomBase)

Targets (3):
- hht1 (SPAC1834.04), histone H3 h3.1: target of histone H3K4 methyltransferase activity, direct assay, PMID 12589755; target of histone H3K4 trimethyltransferase activity, mutant phenotype, PMID 15550243
- hht3 (SPBC1105.11c), histone H3 h3.3: target of histone H3K4 methyltransferase activity, direct assay, PMID 12589755; target of histone H3K4 trimethyltransferase activity, mutant phenotype, PMID 15550243
- hht2 (SPBC8D2.04), histone H3 h3.2: target of histone H3K4 methyltransferase activity, direct assay, PMID 12589755; target of histone H3K4 trimethyltransferase activity, mutant phenotype, PMID 15550243

Protein: set1
Regulator gene: SPCC306.04c, histone H3-K4 methyltransferase Set1
